# 3-Hydroxy-5-oxohexanoyl-CoA + CoA <=> (S)-3-Hydroxybutanoyl-CoA + Acetyl-CoA
KEGG reaction R07833

[Equation]
3-Hydroxy-5-oxohexanoyl-CoA + CoA <=> (S)-3-Hydroxybutanoyl-CoA + Acetyl-CoA

[Compounds]
CoA (C00010, C21H36N7O16P3S)
Acetyl-CoA (C00024, C23H38N7O17P3S)
(S)-3-Hydroxybutanoyl-CoA (C01144, C25H42N7O18P3S)
3-Hydroxy-5-oxohexanoyl-CoA (C16273, C27H44N7O19P3S)

[Substrate-product pairs]
CoA / Acetyl-CoA (RC00004)
(S)-3-Hydroxybutanoyl-CoA / 3-Hydroxy-5-oxohexanoyl-CoA (RC00284)

[Pathways]
Aminobenzoate degradation (map00627)
Microbial metabolism in diverse environments (map01120)

[Enzymes]
(EC 2.3.1.-)

[Comment]
3-hydroxybutyryl-CoA thiolase
